L-isoleucine biosynthesis in Aspergillus fumigatus (strain ATCC MYA-4609 / CBS 101355 / FGSC A1100 / Af293) (Neosartorya fumigata)

Class: Amino-acid biosynthesis

Sub-pathway: L-isoleucine from 2-oxobutanoate
Step 3 of 4: Dihydroxy-acid dehydratase ilvC, mitochondrial, gene ilvC, UniProt Q4X099, EC 4.2.1.9
  (2R)-2,3-dihydroxy-3-methylbutanoate => 3-methyl-2-oxobutanoate + H2O [RHEA:24809]
  (2R,3R)-2,3-dihydroxy-3-methylpentanoate => (S)-3-methyl-2-oxopentanoate + H2O [RHEA:27694]
  Cofactors: [2Fe-2S] cluster, Mg(2+)
  Regulation: DHAD activity is inhibited in dose-dependent manner by 2-hydroxy-3-methylbutyric acid with an IC(50) of about 8 mM.
  Location: Mitochondrion
  Function: Dihydroxyacid dehydratase that catalyzes the third step in the common pathway leading to biosynthesis of branched-chain amino acids (PubMed:23028460). Catalyzes the dehydration of (2R,3R)-2,3-dihydroxy-3-methylpentanoate (2,3-dihydroxy-3-methylvalerate) into 2-oxo-3-methylpentanoate (2-oxo-3-methylvalerate) and of (2R)-2,3-dihydroxy-3-methylbutanoate (2,3-dihydroxyisovalerate) into 2-oxo-3-methylbutanoate (2-oxoisovalerate), the penultimate precursor to L-isoleucine and L-valine, respectively (By similarity). IlvC and the branched-chain amino acid biosynthesis are crucial for virulence and may be a potential target to develop antifungal agents (PubMed:23028460).
  Evidence for the pathway: experimental (PMID:23028460)
